RNF144B (ring finger protein 144B)
Signalling relations curated in SPIKE. Organism: Homo sapiens.

Upstream: TP53 activates (+) RNF144B by transcription regulation. Automated transfer [Riley 2008, PMID 18431400]
Upstream: CREB1 activates (+) RNF144B by transcription regulation [Sherman 2010, PMID 20864035]
Interacts with: UBE2I (Y2H) [PMID 19549727]; UBE2L3 (Y2H) [PMID 19549727]; UBE2V2 (Y2H) [PMID 19549727]; UBE2V1 (Y2H) [PMID 19549727]; UBE2Z (Y2H) [PMID 19690564]; UBE2L6 (Y2H) [PMID 16427630, 19549727]; UBE2T (Y2H) [PMID 19549727]